TGF-beta receptor signaling pathway
Mus musculus pathway, WikiPathways WP258
Classified as: transforming growth factor-beta superfamily mediated signaling pathway

How the pathway is wired (the order is not curated; it follows the arrows of the diagram):
1. Tgfb1 is linked to Tgfb1
2. Tgfbr2 -> Acvrl1
3. Tgfbr2 is linked to Tgfbr1
4. Tgfbr2 -> Pik3r2
5. Tgfbr2 -> Trap1
6. Tgfbr1 -> Pik3r2
7. Tgfbr1 -> Zfyve9
8. Tgfbr1 -> PIK3R1
9. Tgfbr1 -> Smad3
10. PIK3R1 is linked to Strap
11. PIK3R1 -> Smad7
12. Smad7 is linked to Map3k7ip1 (Tab1)
13. Smad7 -> Smurf1
14. Smad7 -> Map2k6
15. Smad7 -> Mapk14
16. Map3k7ip1 (Tab1) -> Map3k7
17. Map3k7ip1 (Tab1) -> Map2k3
18. Smurf1 -> Tgfbr1
19. Smurf1 -> Smad7
20. Smurf1 -> Xpo1
21. Map2k6 -> Mapk14
22. Smad3 -> Smad4
23. Smad3 -> Vdr
24. Smad3 is linked to Smad2
25. Smad3 -> Nup153
26. Smad4 -> Dvl1
27. Smad2 -> Smad4
28. Smad2 is linked to Smad2
29. Smad2 -> Axin1
30. Smad2 -> Nup214
31. Smad2 -> Smad2 (dashed line)
32. Smad2 -> Cdc27
33. Tgfbr1 -> Fnta
34. Tgfbr1 -> Strap
35. Tgfbr2 -> Strap
36. Tgfbr2 -> PIK3R1
37. Tgfbr2 -> Zfyve9
38. Ctnnb1 is linked to Hgs
39. Ctnnb1 -> Smad3
40. Prkar1b -> Smad4
41. Snx6 -> Snx2
42. Smad3 -> Ar
43. Esr1 -> Atf2
44. Esr1 -> Jund1
45. Jund1 -> Fosb
46. Smad3 is linked to Smad4
47. Smad3 -> Pcaf (Kat2b)
48. Smad3 -> Nfyc
49. Smad3 -> Runx2
50. Smad4 -> Tgif (Tgif1)
51. Smad4 -> Skil
52. Tgif (Tgif1) -> Hdac1
53. Skil is linked to Mef2c
54. Skil -> Fzr1
55. Mef2c is linked to Anapc10
56. Anapc10 -> Cdc16
57. Smad7 -> Yap1
58. Smad7 -> Stambpl1
59. Nfyb -> Nfya
60. Nfya is linked to Nfyb
61. Snip1 -> Ep300
62. Ep300 -> Ncoa1
63. Jun -> Fos
64. Cited1 -> Ep300
65. Cited1 -> Hspa8
66. Sp1 -> Ets1
67. E2f5 -> Tfdp1
68. E2f5 -> Smad3
69. Tfdp1 -> E2f4
70. Tfdp1 -> Rbl1
71. E2f4 -> Rbl1
72. Rbl1 is linked to Rbl1
73. Smad3 -> Rbl1
74. Tfdp2 -> Fzr1
75. Rbl2 -> Hdac1
76. Tgfbr2 -> Eif3s2 (Eif3i)
77. Tgfbr1 -> Ppp2r2a
78. Tgfbr3 -> Arrb2
79. Tgfbr3 -> Gipc1
80. Prkcb1 -> Dab2
81. Prkar2a -> Smad4
82. Prkar2a -> Smad3
83. Rock1 -> Rock1 (dashed line)
84. Rock1 -> Cdc25a
85. Pias1 -> Smad4
86. Pias2 -> Smad4
87. Snx6 -> Snx6
88. Snx6 -> Snx1
89. Snx6 -> Snx4
90. Anapc10 -> Cdc23 (dashed line)
91. Stk11ip -> Stk11
92. Kpnb1 -> Smad3
93. Smad3 -> Smad3 (dashed line)
94. NU -> CY -> Smad7 (dashed line)
95. Smad7 -> Smurf2
96. CY -> NU
97. NU -> CY
98. Rb1 -> Rb1 (dashed line)
99. Sumo1 -> Smad4
100. Smad4 -> Dcp1a
101. Smurf2 -> Smad7
102. Mapk8 -> Ski
103. Mapk8 -> Sp1
104. Cdk6 -> Rbl2
105. Mapk14 -> Mef2c
106. Anapc4 is linked to Tfdp2
107. CDK2 -> Cdkn1a
108. CDK2 -> Ccne1
109. Tgfb2 is linked to Tgfb2
110. Tgfb2 -> Tgfbr1
111. Tgfb3 is linked to Tgfb3

Also drawn, without a connecting line: Camk2a; Camk2b; Camk2g; Cdc27; Cdc23; Anapc1; Anapc2; Anapc7; Anapc5; E2f5; Anapc4; Rbl1; Dcp1a; Smad2; Skp1a; Cul1; E2f4; Tfdp1; Smad3; Ube2d1; Ccnd1; Cdk4; Btrc; Smad4; Rbx1; Tfdp2; Gene Symbol

Members (151): Btrc, Tgfbr2, Ctcf, E2f5, Atf3, Kat2b, Junb, Mef2c, Ube2d1, Camk2d, Zeb1, Rock1, Jun, Rbl2, Nfyc, Foxo4, Zeb2, Ap2b1, Eng, Smad3, Tgfbr3, Skp1, Nup153, Cdc27, Cdk4, E2f4, Runx2, Ctnnb1, Rb1, Cdkn1a, Tgfbr1, Prkar2a, Snw1, Mapk14, Foxg1, Anapc4, Nfyb, Foxh1, Smad7, Arrb2, Smurf2, Cdc16, Rbx1, Dcp1a, Smad2, Lef1, Map2k6, Tfdp1, Tgfb1, Anapc10, Trp73, Yap1, Myc, Ccnd1, Cul1, Vdr, Sp1, Anapc5, Zfyve9, Snx4, Skil, Anapc7, Cav1, Tgfb3, Xpo1, Fkbp1a, Pik3r1, Fnta, Smad4, Smurf1, Cd44, Pik3r2, Anapc2, Cops5, Eid2, Cdk1, Pias2, Daxx, Atf2, Ets1, Tgif1, Crebbp, Stk11ip, Fos, Snip1, Tgfb2, Ar, Snx6, Stk11, Fosb, Nup214, Prkcd, Mapk8, Rbl1, Dvl1, Fzr1, Hoxa9, Jund, Prkcb, Smad6, Tab1, Cdc23, Ski, Map2k3, Ep300, Ube2d3, Tfdp2, Axin1, Strap, Hspa8, Stambpl1, Pard3, Kpnb1, Dab2, Sumo1, Hgs, Ccnb2, Esr1, Mef2a, Cdc25a, Ube2d2a, Eif3i, Axin2, Prkar1b, Sdc2, Cdk6, Anapc1, Pias1, Snx2, Ccne1, Map3k7, Foxo3, Acvrl1, Snx1, Nfya, Ncoa1, Gipc1, Trap1, Foxo1, Erbin, Cdk2, Ppp2r2a, Hdac1, Camk2b, Camk2a, Camk2g, Trp53, Prkcg, Hnf4a, Sparc, Cited1

Diagram labels: NU -> CY; Accession Number: NetPath 7; cellmap:7; Molecular association; (Protein-protein interaction); Dephosphorylation; Translocation; Proteolytic cleavage; Receptor; Reaction through unknown mechanisms/molecules; Cytoplasm; Sumoylation; Autophosphorylation; Ligand; Extracellular; Desumoylation; Acetylation; Endosome; Ubiquitination; Deacetylation; Endoplasmic reticulum; Deubiquitination; Glycosylation; Golgi apparatus; Molecule in the pathway; Activation; Methylation; Mitochondria; Inhibition; Demethylation; Nucleus; Proteins in a complex interaction; Recruitment; Palmitoylation; Plasma membrane; Control; Phosphorylation; Enzyme complex